# Glutaric Aciduria Type I (SMP0000186, PW000111)

Organism: Homo sapiens
Category: Metabolite Pathway / Disease

## Description
Glutaric Aciduria Type 1 is a rare autosomal recessive disease caused by a mutation in the GCDH which codes for glutaryl-CoA dehydrogenase. A deficiency in this enzyme results in accumulation of 3-hydroxybutyric acid, 3-hydroxyglutaric acid, glutaconic acid, glutaric acid, and ketone bodies in urine. Symptoms include encephalopathy, grimacing, dystonia, metabolic acidosis, and hygroma. Treatment includes a low-protein diet, L-carnitine, riboflavin, and anticonvulsants.

## Proteins
Enoyl-CoA hydratase, mitochondrial (ECHS1, P30084); Alpha-aminoadipic semialdehyde dehydrogenase (ALDH7A1, P49419); Acetyl-CoA acetyltransferase, mitochondrial (ACAT1, P24752); Peroxisomal sarcosine oxidase (PIPOX, Q9P0Z9); Hydroxyacyl-coenzyme A dehydrogenase, mitochondrial (HADH, Q16836); Kynurenine/alpha-aminoadipate aminotransferase, mitochondrial (AADAT, Q8N5Z0); Alpha-aminoadipic semialdehyde synthase, mitochondrial (AASS, Q9UDR5); Dihydrolipoyllysine-residue succinyltransferase component of 2-oxoglutarate dehydrogenase complex, mitochondrial (DLST, P36957); Mitochondrial ornithine transporter 2 (SLC25A2, Q9BXI2); Low affinity cationic amino acid transporter 2 (SLC7A2, P52569); Probable 2-oxoglutarate dehydrogenase E1 component DHKTD1, mitochondrial (DHTKD1, Q96HY7); Dihydrolipoyl dehydrogenase, mitochondrial (DLD, P09622); Glutaryl-CoA dehydrogenase, mitochondrial (GCDH, Q92947)

## Metabolites
(S)-2,3,4,5-Tetrahydropiperidine-2-carboxylate; 3-Hydroxybutyryl-CoA; Acetoacetyl-CoA; Acetyl-CoA; Allysine; Aminoadipic acid; Carbon dioxide; Coenzyme A; Crotonoyl-CoA; Glutaryl-CoA; Hydrogen Ion; Hydrogen peroxide; L-Glutamic acid; L-Lysine; L-Pipecolic acid; NAD; NADH; NADP; NADPH; Oxoadipic acid; Oxoglutaric acid; Oxygen; Reduced electron-transfer flavoprotein; Saccharopine; Water; electron-transfer flavoprotein

## Steps
1. Transport: L-Lysine [Extracellular Space] => L-Lysine [Cytoplasm]; transporter: Low affinity cationic amino acid transporter 2 (SLC7A2)
2. Transport: L-Lysine [Cytoplasm] => L-Lysine [Mitochondrion]; transporter: Mitochondrial ornithine transporter 2 (SLC25A2)
3. L-Lysine + Oxoglutaric acid + NADPH => Saccharopine + Water + NADP; catalyst: Alpha-aminoadipic semialdehyde synthase, mitochondrial (AASS); in Mitochondrion
4. NAD + Saccharopine + Water => L-Glutamic acid + Allysine + NADH; catalyst: Alpha-aminoadipic semialdehyde synthase, mitochondrial (AASS); in Mitochondrion
5. Transport: Allysine [Mitochondrion] => Allysine [Cytoplasm]
6. NAD + Water + Allysine => Aminoadipic acid + NADH; catalyst: Alpha-aminoadipic semialdehyde dehydrogenase (ALDH7A1); in Mitochondrion
7. Oxoglutaric acid + Aminoadipic acid <=> L-Glutamic acid + Oxoadipic acid; catalyst: Kynurenine/alpha-aminoadipate aminotransferase, mitochondrial (AADAT); in Mitochondrion
8. Coenzyme A + Oxoadipic acid => Carbon dioxide + Glutaryl-CoA; catalyst: Oxoglutarate dehydrogenase complex (DLST, DLD, DHTKD1); EC 1.2.4.2; in Mitochondrion
9. electron-transfer flavoprotein + Glutaryl-CoA => Carbon dioxide + Reduced electron-transfer flavoprotein + Crotonoyl-CoA; catalyst: Glutaryl-CoA dehydrogenase, mitochondrial (GCDH); EC 1.3.8.6; in Mitochondrion
10. Oxygen + L-Pipecolic acid => (S)-2,3,4,5-Tetrahydropiperidine-2-carboxylate + Hydrogen peroxide; catalyst: Peroxisomal sarcosine oxidase (PIPOX); in Peroxisome
11. Water + (S)-2,3,4,5-Tetrahydropiperidine-2-carboxylate <=> Allysine; spontaneous
12. 3-Hydroxybutyryl-CoA <=> Water + Crotonoyl-CoA; catalyst: Enoyl-CoA hydratase, mitochondrial (ECHS1); EC 4.2.1.17; in Mitochondrion
13. NAD + 3-Hydroxybutyryl-CoA => Acetoacetyl-CoA + Hydrogen Ion + NADH; catalyst: Hydroxyacyl-coenzyme A dehydrogenase, mitochondrial (HADH); EC 1.1.1.35; in Mitochondrion
14. 2 Acetyl-CoA <=> Acetoacetyl-CoA + Coenzyme A; catalyst: Acetyl-CoA acetyltransferase, mitochondrial (ACAT1); EC 2.3.1.9; in Mitochondrion

## Linked pathways
Citric Acid Cycle (SMP0000057) via Acetyl-CoA; Biotin Metabolism (SMP0000066) via L-Lysine

## References
PMID 3658174, PMID 8900227, PMID 16602100, PMID 10699052, PMID 12555941, PMID 18926513, PMID 10407775, PMID 11854167, PMID 10775527, PMID 12853948, PMID 463877, PMID 20207735, PMID 17068770, PMID 8088832, PMID 12126930